Curated chemical-gene interactions, Comparative Toxicogenomics Database
Organism: Saimiri sciureus

The compound results in decreased activity of protein:
- COMT (PMID 12957500)

Interactions in context:
- [the compound results in decreased activity of COMT protein] promotes the reaction [1-Methyl-4-phenyl-1,2,3,6-tetrahydropyridine results in decreased abundance of 3,4-Dihydroxyphenylacetic Acid] (PMID 12957500)
- [the compound results in decreased activity of COMT protein] which results in increased abundance of 3,4-Dihydroxyphenylacetic Acid (PMID 12957500)

Compound: Tolcapone (MeSH D000077867)
